Vcl: innate immunity interactions
Curated in InnateDB. Organism: Mus musculus.

Vcl physically interacts with Xirp1 (physical interaction). coimmunoprecipitation, heart, PMID 17922036